# SLC52A1
Organism: Homo sapiens
Protein name: Solute carrier family 52, riboflavin transporter, member 1

Ligands in cell-cell communication lists:
- Riboflavin: listed by MEBOCOST; metabolite transporter; PMID 30446350, 29122468